# 12-Oxojasmonoyl-L-amino acid
KEGG compound C21699

## Properties
* Formula: C14H18NO5R

## Reactions
* 12-Hydroxyjasmonoyl-L-amino acid + [Reduced NADPH---hemoprotein reductase] + Oxygen <=> 12-Oxojasmonoyl-L-amino acid + [Oxidized NADPH---hemoprotein reductase] + 2 H2O (R11808, EC 1.14.14.49)
* 12-Oxojasmonoyl-L-amino acid + [Reduced NADPH---hemoprotein reductase] + Oxygen <=> 12-Hydroxy-12-oxojasmonoyl-L-amino acid + [Oxidized NADPH---hemoprotein reductase] + H2O (R11809, EC 1.14.14.49)

## Comment
* Generic compound in reaction hierarchy

## Cross-references
* PubChem: 350078276
